A mathematical model

Compartments: compartment (size 1) NCIT:C94498

Species
- x: initial 200; CL:0000000
- I: initial 0; GO:0098689
- y: initial 800; BTO:0000152
- z: initial 100; CL:0000910

Reactions
1. Uninfected_Cells_Proliferation: (nothing) => x
   modifiers: x, y (lowers the rate)
   rate = compartment * Function_for_Uninfected_Cells_Proliferation(r, x, y, k)
   NCIT:C18081
2. Uninfected_Cells_Infection: x + y => I
   rate = compartment * b * x * y
   NCIT:C3439
3. Length_of_Eclipse_Phase: I => y
   modifiers: x (raises the rate), y
   rate = compartment * Function_for_Length_of_Eclipse_Phase(b, n, tau, x, y)
   GO:0098689
4. Cytotoxicity: y => (nothing)
   rate = compartment * a * y
   NCIT:C27988
5. Immune_Kill: y => (nothing)
   modifier: z (raises the rate)
   rate = compartment * Function_for_Immune_Kill(p, y, z)
   GO:0001906
6. Stimulation: (nothing) => z
   modifiers: y (raises the rate), z
   rate = compartment * Function_for_Stimulation(c, y, z)
   NCIT:C39042
7. Clearance: z => (nothing)
   rate = compartment * d * z
   GO:0008219

Functions
- Function_for_Length_of_Eclipse_Phase(b, n, tau, x, y) = b * exp((-n) * tau) * x * y
- Function_for_Stimulation(c, y, z) = c * y * z
- Function_for_Immune_Kill(p, y, z) = p * y * z
- Function_for_Uninfected_Cells_Proliferation(r, x, y, k) = r * x * (1 - (x + y) / k)

Parameters
r = 0.206; k = 2139; b = 0.000448; tau = 0; a = 1; p = 0.01; c = 0.02; d = 0.5; n = 0.01

This is Wang2019 - A mathematical model of oncolytic virotherapy with time delay (BioModels BIOMD0000000902).

Publication: PMID 31137188
Annotated as: NCIT:C62713

A mathematical model describing oncolytic virotherapy with incorporation the viral lytic cycle and the virus-specific CTL response. The thresholds for viral treatment and virus-specific CTl response are also obtained.